Vibrio cholerae infection (SBML model, repository biomodels-net/path2models)

Organism: Homo sapiens
Annotated as: KEGG hsa05110

Model of “Vibrio cholerae infection” in “Homo sapiens (human)”
Cholera toxin (CTX) is one of the main virulence factors of Vibrio cholerae. Once secreted, CTX B-chain (CTXB) binds to ganglioside GM1 on the surface of the host's cells. After binding takes place, the entire CTX complex is carried from plasma membrane (PM) to endoplasmic reticulum (ER). In the ER, the A-chain (CTXA) is recognized by protein disulfide isomerase (PDI), unfolded, and delivered to the membrane where the membrane-associated ER-oxidase, Ero1, oxidizes PDI to release the CTXA into the protein-conducting channel, Sec61. CTXA is then retro-translocated to the cytosol and induces water and electrolyte secretion by increasing cAMP levels via adenylate cyclase (AC) to exert toxicity. Other than CTX, Vibrio cholerae generates several toxins that are perilous to eukaryotic cells. Zonula occludens toxin (ZOT) causes tight junction disruption through protein kinase C-dependent actin polymerization. RTX toxin (RtxA) causes actin depolymerization by covalently cross-linking actin monomers into dimers, trimers, and higher multimers. Vibrio cholerae cytolysin (VCC) is an important pore-forming toxin. The assembly of VCC anion channels in cells cause vacuolization and lysis.
Original Entry
KGML comment: “Creation date: Sep 2, 2010 10:30:28 +0900 (JST)”
KGML version was: 0.71

Compartments: Vibrio cholerae infection (size 1)

Species
- MUC2: symbol qual_MUC2; KEGG hsa:4583; GeneID 4583; OMIM:158370; Ensembl ENSG00000198788; UniProt Q02817 MUC2; hgnc HGNC:7512. Original Kegg Entry Description for “MUC2, MLP, MUC-2, SMUC”: mucin 2, oligomeric mucus/gel-forming
- NH3: symbol qual_NH3; KEGG C00014; CHEBI:16134. Original Kegg Entry Ammonia All given names: NH3 Ammonia Formula: NH3
- H+: symbol qual_H; KEGG C00080; CHEBI:15378. Original Kegg Entry Hydron All given names: H+ Hydron Formula: H
- K+: symbol qual_K; KEGG C00238; CHEBI:29103. Original Kegg Entry Potassium ion All given names: Potassium cation K+ Potassium(1+) Potassium ion Formula: K
- Na+: symbol qual_Na; KEGG C01330; CHEBI:29101. Original Kegg Entry Sodium ion All given names: Sodium cation Na+ Sodium(1+) Sodium ion Formula: Na
- Cl-: symbol qual_Cl; KEGG C00698; CHEBI:17996. Original Kegg Entry Chloride ion All given names: Cl- Chloride Chloride ion Formula: Cl
- GM1: symbol qual_GM1; KEGG C04911; CHEBI:18216. Original Kegg Entry Gal-beta1->3GalNAc-beta1->4(Neu5Ac-alpha2->3)Gal-beta1->4Glc-beta1->1'Cer All given names: D-Galactosyl-N-acetyl-D-galactosaminyl-(N-acetylneuraminyl)-D-galactosyl-D-glucosylceramide GM1 GM1a D-Galactosyl-1,3-beta-N-acetyl-D-galactosaminyl-(N-acetylneuraminyl)-D-galactosyl-D-glucosyl-N-acylsphingosine Gal-beta1->3GalNAc-beta1->4(Neu5Ac-alpha2->3)Gal-beta1->4Glc-beta1->1'Cer Formula: C56H96N3O31R
- Tight junction: symbol qual_Tight_junction; KEGG hsa04530; GO:0005923. Original Kegg Entry Tight junction - Homo sapiens (human)
- Vibrio cholerae pathogenic cycle: symbol qual_Vibrio_cholerae_pathogenic_cycle; KEGG map05111. Original Kegg Entry Vibrio cholerae pathogenic cycle
- Diglyceride: symbol qual_Diglyceride; KEGG C00165; CHEBI:18035. Original Kegg Entry Diglyceride All given names: Diacylglycerol Diglyceride Formula: C5H6O5R2
- Ins(1,4,5)P3: symbol qual_Ins145P3; KEGG C01245; CHEBI:16595. Original Kegg Entry Ins(1,4,5)P3 All given names: D-myo-Inositol 1,4,5-trisphosphate 1D-myo-Inositol 1,4,5-trisphosphate Inositol 1,4,5-trisphosphate Ins(1,4,5)P3 Formula: C6H15O15P3
- ARF1: symbol qual_ARF1; KEGG hsa:375; GeneID 375; OMIM:103180; Ensembl ENSG00000143761; UniProt P84077 ARF1; hgnc HGNC:652. Original Kegg Entry Description for “ARF1”: ADP-ribosylation factor 1
- Bacterial secretion system: symbol qual_Bacterial_secretion_system; KEGG map03070. Original Kegg Entry Bacterial secretion system
- TCIRG1: symbol qual_TCIRG1; KEGG hsa:10312; KEGG hsa:127124; KEGG hsa:155066; KEGG hsa:23545; KEGG hsa:245972; KEGG hsa:245973; KEGG hsa:50617; KEGG hsa:51382. Original Kegg Entry Description for “TCIRG1, ATP6N1C, ATP6V0A3, Atp6i, OC-116kDa, OC116, OPTB1, Stv1, TIRC7, Vph1, a3”: T-cell, immune regulator 1, ATPase, H+ transporting, lysosomal V0 subunit A3 (EC:3.6.3.6) Description for “ATP6V1G3, ATP6G3, MGC119810, MGC119813, Vma10”: ATPase, H+ transporting, lysosomal 13kDa, V1 subunit G3 (EC:3.6.3.14) Description for “ATP6V0E2, ATP6V0E2L, C7orf32”: ATPase, H+ transporting V0 subunit e2 Description for “ATP6V0A2, A2, ARCL, ATP6A2, ATP6N1D, J6B7, RTF, STV1, TJ6, TJ6M, TJ6S, VPH1, WSS”: ATPase, H+ transporting, lysosomal V0 subunit a2 (EC:3.6.3.6) Descrip
- ERO1L: symbol qual_ERO1L; KEGG hsa:30001; GeneID 30001; Ensembl ENSG00000197930; UniProt Q96HE7 ERO1A; hgnc HGNC:13280; EC 1.8.4.-. Original Kegg Entry Description for “ERO1L, ERO1-alpha, ERO1A”: ERO1-like (S. cerevisiae)
- CFTR: symbol qual_CFTR; KEGG hsa:1080; GeneID 1080; OMIM:602421; Ensembl ENSG00000001626; UniProt P13569 CFTR; hgnc HGNC:1884; EC 3.6.3.49. Original Kegg Entry Description for “CFTR, ABC35, ABCC7, CF, CFTR/MRP, MRP7, TNR-CFTR, dJ760C5.1”: cystic fibrosis transmembrane conductance regulator (ATP-binding cassette sub-family C, member 7) (EC:3.6.3.49)
- TJP2: symbol qual_TJP2; KEGG hsa:9414; GeneID 9414; OMIM:607709; Ensembl ENSG00000119139; UniProt Q9UDY2 TJP2; UniProt B7Z2R3; UniProt B7Z7T6 TJP2; UniProt F5H886 TJP2. Original Kegg Entry Description for “TJP2, MGC26306, X104, ZO2, DFNA51”: tight junction protein 2 (zona occludens 2)
- TJP1: symbol qual_TJP1; KEGG hsa:7082; GeneID 7082; OMIM:601009; Ensembl ENSG00000104067; UniProt Q07157 TJP1; UniProt Q6MZU1; hgnc HGNC:11827. Original Kegg Entry Description for “TJP1, DKFZp686M05161, MGC133289, ZO-1”: tight junction protein 1 (zona occludens 1)
- cAMP: symbol qual_cAMP; KEGG C00575; CHEBI:17489. Original Kegg Entry cAMP All given names: 3',5'-Cyclic AMP Cyclic adenylic acid Cyclic AMP Adenosine 3',5'-phosphate Adenosine 3',5'-cyclic phosphate cAMP Formula: C10H12N5O6P
- Oxidative phosphorylation: symbol qual_Oxidative_phosphorylation; KEGG hsa00190. Original Kegg Entry Oxidative phosphorylation - Homo sapiens (human)
- GNAS: symbol qual_GNAS; KEGG hsa:2778; GeneID 2778; OMIM:139320; Ensembl ENSG00000087460; UniProt P63092 GNAS; UniProt P84996 GNAS; UniProt O95467 GNAS; UniProt Q5JWF2 GNAS. Original Kegg Entry Description for “GNAS, AHO, C20orf45, GNAS1, GPSA, GSA, GSP, MGC33735, NESP, PHP1A, PHP1B, PHP1C, POH”: GNAS complex locus
- KCNQ1: symbol qual_KCNQ1; KEGG hsa:3784; GeneID 3784; OMIM:607542; Ensembl ENSG00000053918; UniProt P51787 KCNQ1; UniProt Q96AI9; hgnc HGNC:6294. Original Kegg Entry Description for “KCNQ1, ATFB1, ATFB3, FLJ26167, JLNS1, KCNA8, KCNA9, KVLQT1, Kv1.9, Kv7.1, LQT, LQT1, RWS, SQT2, WRS”: potassium voltage-gated channel, KQT-like subfamily, member 1
- PRKC: symbol qual_PRKC; KEGG hsa:5578; KEGG hsa:5579; KEGG hsa:5582; GeneID 5578; GeneID 5579; GeneID 5582; OMIM:176960; OMIM:176970. Original Kegg Entry Description for “PRKCA, AAG6, MGC129900, MGC129901, PKC-alpha, PKCA, PRKACA”: protein kinase C, alpha Description for “PRKCB, MGC41878, PKC-beta, PKCB, PRKCB1, PRKCB2”: protein kinase C, beta Description for “PRKCG, MGC57564, PKC-gamma, PKCC, PKCG, SCA14”: protein kinase C, gamma (EC:2.7.11.13)
- SLC12A2: symbol qual_SLC12A2; KEGG hsa:6558; GeneID 6558; OMIM:600840; Ensembl ENSG00000064651; UniProt P55011 SLC12A2; UniProt Q53ZR1; hgnc HGNC:10911. Original Kegg Entry Description for “SLC12A2, BSC, BSC2, MGC104233, NKCC1”: solute carrier family 12 (sodium/potassium/chloride transporters), member 2
- PLCG: symbol qual_PLCG; KEGG hsa:5335; KEGG hsa:5336; GeneID 5335; GeneID 5336; OMIM:172420; OMIM:600220; Ensembl ENSG00000124181; Ensembl ENSG00000197943. Original Kegg Entry Description for “PLCG1, NCKAP3, PLC-II, PLC1, PLC148, PLCgamma1”: phospholipase C, gamma 1 (EC:3.1.4.11) Description for “PLCG2”: phospholipase C, gamma 2 (phosphatidylinositol-specific) (EC:3.1.4.11)
- PRK: symbol qual_PRK; KEGG hsa:5566; KEGG hsa:5567; KEGG hsa:5568; KEGG hsa:5613; GeneID 5566; GeneID 5567; GeneID 5568; GeneID 5613. Original Kegg Entry Description for “PRKACA, MGC102831, MGC48865, PKACA”: protein kinase, cAMP-dependent, catalytic, alpha (EC:2.7.11.11) Description for “PRKACB, DKFZp781I2452, MGC41879, MGC9320, PKACB”: protein kinase, cAMP-dependent, catalytic, beta (EC:2.7.11.11) Description for “PRKACG, KAPG, PKACg”: protein kinase, cAMP-dependent, catalytic, gamma (EC:2.7.11.11) Description for “PRKX, PKX1”: protein kinase, X-linked (EC:2.7.11.1)
- SEC61: symbol qual_SEC61; KEGG hsa:10952; KEGG hsa:23480; KEGG hsa:29927; KEGG hsa:55176; GeneID 10952; GeneID 23480; GeneID 29927; GeneID 55176. Original Kegg Entry Description for “SEC61B”: Sec61 beta subunit Description for “SEC61G, SSS1”: Sec61 gamma subunit Description for “SEC61A1, HSEC61, SEC61, SEC61A”: Sec61 alpha 1 subunit (S. cerevisiae) Description for “SEC61A2, FLJ10578”: Sec61 alpha 2 subunit (S. cerevisiae)
- ACT: symbol qual_ACT; KEGG hsa:60; KEGG hsa:71; GeneID 60; GeneID 71; OMIM:102630; OMIM:102560; Ensembl ENSG00000075624; Ensembl ENSG00000184009. Original Kegg Entry Description for “ACTB, PS1TP5BP1”: actin, beta Description for “ACTG1, ACT, ACTG, DFNA20, DFNA26”: actin, gamma 1
- PDIA4: symbol qual_PDIA4; KEGG hsa:9601; GeneID 9601; Ensembl ENSG00000155660; UniProt P13667 PDIA4; hgnc HGNC:30167; EC 5.3.4.1. Original Kegg Entry Description for “PDIA4, ERP70, ERP72, ERp-72”: protein disulfide isomerase family A, member 4 (EC:5.3.4.1)
- ADCY: symbol qual_ADCY; KEGG hsa:109; KEGG hsa:115; GeneID 109; GeneID 115; OMIM:600291; OMIM:603302; Ensembl ENSG00000138031; Ensembl ENSG00000162104. Original Kegg Entry Description for “ADCY3, AC3, KIAA0511”: adenylate cyclase 3 (EC:4.6.1.1) Description for “ADCY9, AC9, FLJ12046”: adenylate cyclase 9 (EC:4.6.1.1)
- KDELR: symbol qual_KDELR; KEGG hsa:10945; KEGG hsa:11014; KEGG hsa:11015; GeneID 10945; GeneID 11014; GeneID 11015; OMIM:131235; OMIM:609024. Original Kegg Entry Description for “KDELR1, ERD2, ERD2.1, HDEL, PM23”: KDEL (Lys-Asp-Glu-Leu) endoplasmic reticulum protein retention receptor 1 Description for “KDELR2, ELP-1, ERD2.2, FLJ45532”: KDEL (Lys-Asp-Glu-Leu) endoplasmic reticulum protein retention receptor 2 Description for “KDELR3, ERD2L3”: KDEL (Lys-Asp-Glu-Leu) endoplasmic reticulum protein retention receptor 3

Logical rules
- H+: 
   inputs: TCIRG1 (activates)
- K+: 
   inputs: KCNQ1 (activates)
- K+: 
   inputs: SLC12A2 (activates)
- Na+: 
   inputs: SLC12A2 (activates)
- Cl-: 
   inputs: SLC12A2 (activates)
- Cl-: 
   inputs: CFTR (activates)
- PRK: 
   inputs: SLC12A2 (activates)
- PRK: 
   inputs: KCNQ1 (activates)
- ADCY: 
   inputs: PRK (activates)
- SLC12A2: 
   inputs: KCNQ1 (activates)
- ADCY: 
   inputs: SLC12A2 (activates)
- ADCY: 
   inputs: KCNQ1 (activates)
- PLCG: 
   inputs: PRKC (activates)
- PLCG: 
   inputs: PRKC (activates)
- PDIA4: 
   inputs: ERO1L (activates)
- ADCY: 
   inputs: GNAS (activates)
- CFTR: 
   inputs: PRK (activates)
- ACT: 
   inputs: PRKC (activates)